Phosphatidylinositol 3-kinase (PI3K)-controlled endocytosis of host cell hemoglobin

Organism: Plasmodium falciparum 3D7
Source: Malaria Parasite Metabolic Pathways (MPMP)

Category: Physiology > Hemoglobin digestion in the food vacuole

Proteins in the map:
- FCP: PF3D7_1460100 (FYVE and coiled-coil domain-containing protein)
- PfPI3K (EC 2.7.1.137): PF3D7_0311300 (phosphatidylinositol 3- and 4-kinase, putative); PF3D7_0515300 (phosphatidylinositol 3-kinase)
